Relations of Homo sapiens TRERNA1 in Comparative Toxicogenomics Database, through Pathway Commons

TRERNA1 is affected by propofol [PMID 35238236]; rotenone [PMID 29955902].